# S-[(E)-N-Hydroxy(indol-3-yl)acetimidoyl]-L-glutathione
KEGG compound C21620

Properties:
* Formula: C20H25N5O7S
* Exact mass: 479.1475
* Mol weight: 479.51

Reactions:
* Indole-3-acetaldehyde oxime + [Reduced NADPH---hemoprotein reductase] + Glutathione + Oxygen <=> S-[(E)-N-Hydroxy(indol-3-yl)acetimidoyl]-L-glutathione + [Oxidized NADPH---hemoprotein reductase] + 2 H2O (R11734, EC 1.14.14.45)
* Indole-3-acetaldoxime N-oxide + Glutathione <=> S-[(E)-N-Hydroxy(indol-3-yl)acetimidoyl]-L-glutathione + H2O (R11736, EC 1.14.14.45)
* S-[(E)-N-Hydroxy(indol-3-yl)acetimidoyl]-L-glutathione + H2O <=> (E)-1-(L-Cysteinylglycine-S-yl)-N-hydroxy-2-(1H-indol-3-yl)ethane-1-imine + L-Glutamate (R11793, EC 3.4.19.16)

Pathways:
* Glucosinolate biosynthesis (map00966)
* Biosynthesis of secondary metabolites (map01110)

Cross-references:
* PubChem: 340650284
